# E3 ubiquitin-protein ligase RNF19A
KEGG ortholog K11972
Symbol: RNF19A
EC: 2.3.2.31

Functional classification:
  KEGG Orthology (KO) > Brite Hierarchies > Protein families: genetic information processing > Ubiquitin system
  Enzymes > 2. Transferases > 2.3  Acyltransferases > 2.3.2  Aminoacyltransferases > 2.3.2.31  RBR-type E3 ubiquitin transferase
  Ubiquitin system > Ubiquitin ligases (E3) > Single Ring-finger type E3 > RBR proteins

Genes in model organisms:
  Homo sapiens (human): RNF19A
  Mus musculus (house mouse): Rnf19a
  Caenorhabditis elegans (nematode): C17H11.6
  Rattus norvegicus (rat): Rnf19a
  Danio rerio (zebrafish): rnf19a

References:
  Huh JW et al. Cooperative exonization of MaLR and AluJo elements contributed an alternative promoter and novel splice variants of RNF19. Gene 424:63-70 (2008) doi:10.1016/j.gene.2008.07.030
  Huang Y et al. Calcium-sensing receptor ubiquitination and degradation mediated by the E3 ubiquitin ligase dorfin. J Biol Chem 281:11610-7 (2006) doi:10.1074/jbc.M513552200
